coronamic acid synthetase CmaD, carrier protein
KEGG ortholog K15648
Symbol: cmaD
